Ortholog: pimeloyl-CoA dehydrogenase small subunit
KEGG ortholog K28556
Symbol: pimD
EC: 1.3.1.62

[Reactions catalysed]
- Pimeloyl-CoA + NAD+ <=> 6-Carboxyhex-2-enoyl-CoA + NADH + H+ (R05311)

[Pathways]
- Benzoate degradation (map00362)
- Metabolic pathways (map01100)
- Microbial metabolism in diverse environments (map01120)

[Functional classification]
- Enzymes > 1. Oxidoreductases > 1.3  Acting on the CH-CH group of donors > 1.3.1  With NAD+ or NADP+ as acceptor > 1.3.1.62  pimeloyl-CoA dehydrogenase

[Cross-references]
- COG: COG1960
- GO: 0018515

[References]
- Harrison FH and Harwood CS. The pimFABCDE operon from Rhodopseudomonas palustris mediates dicarboxylic acid degradation and participates in anaerobic benzoate degradation. Microbiology (Reading) 151:727-736 (2005) doi:10.1099/mic.0.27731-0
